Organism: Homo sapiens
Source: DisGeNet, disease

Members (2):
GLI2, SHH

Category: Facial Dysmorphism with Multiple Malformations